Regulator: HOXB3 (homeobox B3)
Species: Homo sapiens
Database: CollecTRI2
Regulator class: DNA-binding transcription factor
Content: signed links from curated resources and from text mining of abstracts (ExTRI2); counts in brackets are statements of an increase or a decrease

Activated targets (10):
- CDCA3 (cell division cycle associated 3): ExTRI2, NTNU Curated (7 up, 0 down); PMID 23219899, 29439669
- CDH2 (cadherin 2): ExTRI2; PMID 29456734
- DNMT3B (DNA methyltransferase 3 beta): ExTRI2 (2 up, 0 down); PMID 19854132
- HOXB1 (homeobox B1): ExTRI2, NTNU Curated (2 up, 5 down); PMID 21320481, 9774637
- HOXD9 (homeobox D9): ExTRI2; PMID 9774637
- NKX2-1 (NK2 homeobox 1): ExTRI2, GEREDB (3 up, 0 down); PMID 7913891, 8920965
- NOTCH1 (notch receptor 1): ExTRI2; PMID 37652291
- OTX2 (orthodenticle homeobox 2): ExTRI2, SIGNOR (4 up, 0 down); PMID 9556594
- TTF1 (transcription termination factor 1): ExTRI2 (2 up, 0 down); PMID 19037882, 7913891
- VIM (vimentin): ExTRI2; PMID 29456734

Repressed targets (8):
- FGF10 (fibroblast growth factor 10): ExTRI2; PMID 20535580
- MIR375 (microRNA 375): ExTRI2 (0 up, 2 down); PMID 29439669, 27186281
- WNT1 (Wnt family member 1): ExTRI2; PMID 35127344
- HOXB2 (homeobox B2): ExTRI2; PMID 11254356, 21320481
- RASSF1 (Ras association domain family member 1): ExTRI2 (0 up, 3 down); PMID 19854132
- CDH1 (cadherin 1): ExTRI2; PMID 29456734
- JAG1 (jagged canonical Notch ligand 1): ExTRI2 (0 up, 2 down); PMID 33505317
- CTNNB1 (catenin beta 1): ExTRI2; PMID 35127344

Targets with no sign in the literature, given a positive sign by the database's default rules (3):
- FOXA2 (forkhead box A2): GEREDB; PMID 16003909
- CLDN6 (claudin 6): ExTRI2; PMID 22705304
- HOXB4 (homeobox B4): ExTRI2; PMID 11254356
